A KEGG ortholog group

Reactions catalysed:
  Triacylglycerol + CoA <=> 1,2-Diacyl-sn-glycerol + Acyl-CoA (R02251)

Pathways:
  Glycerolipid metabolism (map00561)
  Metabolic pathways (map01100)
  Biosynthesis of secondary metabolites (map01110)

Modules:
  Triacylglycerol biosynthesis (M00089)

Functional classification:
  Enzymes > 2. Transferases > 2.3  Acyltransferases > 2.3.1  Transferring groups other than aminoacyl groups > 2.3.1.20  diacylglycerol O-acyltransferase

The ortholog described above: diacylglycerol O-acyltransferase 2, plant
KEGG ortholog K22848
Symbol: DGAT2
EC: 2.3.1.20

Genes in model organisms:
  Arabidopsis thaliana (thale cress): DGAT2
  Oryza sativa japonica (Japanese rice): 4330511, 4340911

Cross-references:
  GO: 0004144

References:
  Zhou XR et al. AtDGAT2 is a functional acyl-CoA:diacylglycerol acyltransferase and displays different acyl-CoA substrate preferences than AtDGAT1. FEBS Lett 587:2371-6 (2013) PMID:23770095
  Ayme L et al. Function and localization of the Arabidopsis thaliana diacylglycerol acyltransferase DGAT2 expressed in yeast. PLoS One 9:e92237 (2014) PMID:24663078
